Organism: Homo sapiens

Complexes listed under this subunit:
- [this subunit] x2 [PDB; PDB:3keu, PDB:2yxt, PDB:8wr2, PDB:2ajp, PDB:2f7k, PDB:3fhy, PDB:4en4, PDB:4eoh]

Subunit: PDXK